Pathway: chlorophyll biosynthesis
Organism: Microcystis aeruginosa (strain NIES-843 / IAM M-2473)

Class: Porphyrin-containing compound metabolism

Member: Glutamyl-tRNA reductase, gene hemA (MAE_30010), UniProt B0JKN4, EC 1.2.1.70
  (S)-4-amino-5-oxopentanoate + tRNA(Glu) + NADP(+) = L-glutamyl-tRNA(Glu) + NADPH + H(+) [RHEA:12344]
  Function: Catalyzes the NADPH-dependent reduction of glutamyl-tRNA(Glu) to glutamate 1-semialdehyde (GSA).
  Evidence for the pathway: by sequence model
Member: Glutamate-1-semialdehyde 2,1-aminomutase, gene hemL (MAE_38680), UniProt B0JPW6, EC 5.4.3.8
  (S)-4-amino-5-oxopentanoate = 5-aminolevulinate [RHEA:14265]
  Cofactors: pyridoxal 5'-phosphate
  Location: Cytoplasm
  Evidence for the pathway: by sequence model
